Pathway figure: Activation for non-canonical and alternative NLRP3 inflammasomes
Paper: Mechanism and regulation of NLRP3 inflammasome activation. Yuan He, et al. Trends Biochem Sci. ;41(12):1012-1021. PMC5123939, F2
Possible Homo sapiens genes, matched automatically to the figure's text: NLRP3, TLR4, MYD88, RIPK1, FADD, NEK7

Caption: Mechanisms of activation for non-canonical and alternative NLRP3 inflammasomes. Non-canonical NLRP3 inflammasome activation (left side of the figure) is induced by Gram-negative bacteria. LPS is delivered into the cytosol through transfection or infection and activates caspase-11. Active caspase-11 triggers the opening of the pannexin-1 channel through cleavage, which induces the K+ efflux required for NLRP3 inflammasome activation and release of IL-1β. Caspase-11 activation also drives pyroptosis through the cleavage of gasdermin D. The gasdermin D N domain disrupts cellular functions by forming pores on the membrane. The activation of P2X7 by ATP released from the pannexin-1 channel also contributes to pyroptosis. The alternative NLRP3 inflammasome (right side of the figure) is activated in human monocytes in response to LPS. For this pathway, K+ efflux is dispensable, and molecules RIPK1, FADD and CASP8 are required, and no ASC speck formation or pyroptosis is induced.
